A drug

Properties:
  Formula: C24H20Cl2N2OS. HNO3
  Exact mass: 517.0630
  Mol weight: 518.41

Efficacy:
  Antifungal, Ergosterol biosynthesis inhibitor

Targets:
  sterol 14alpha-demethylase

Pathways of the targets:
  Steroid biosynthesis (ko00100)

Interactions:
  Drug interaction

Class:
  Antifungal
  DG01883  Imidazole antifungal

Name of this drug: Fenticonazole nitrate (USAN)
KEGG drug D02583
Also called: Lomexin (TN)

Classification:
  Anatomical Therapeutic Chemical (ATC) classification > D DERMATOLOGICALS > D01 ANTIFUNGALS FOR DERMATOLOGICAL USE > D01A ANTIFUNGALS FOR TOPICAL USE > D01AC Imidazole and triazole derivatives > D01AC12 Fenticonazole
  Anatomical Therapeutic Chemical (ATC) classification > G GENITO URINARY SYSTEM AND SEX HORMONES > G01 GYNECOLOGICAL ANTIINFECTIVES AND ANTISEPTICS > G01A ANTIINFECTIVES AND ANTISEPTICS, EXCL. COMBINATIONS WITH CORTICOSTEROIDS > G01AF Imidazole derivatives > G01AF12 Fenticonazole
  Drug groups > Antifungal > DG01883  Imidazole antifungal > DG00368  Fenticonazole
  Antimicrobials > Antifungals > Ergosterol biosynthesis inhibitor > Imidazole

Comment:
  Imidazole derivative
  ATC code: D01AC12 G01AF12
  Chemical structure group: DG00368

Cross-references:
  CAS: 73151-29-8
  PubChem: 17396754
  ChEBI: 83606
  LigandBox: D02583
  J-GLOBAL: J311.650F
